One subsystem of Curated model of A. baumannii AB0057 (BioModels MODEL2406250011), a genome-scale metabolic model of Acinetobacter baumannii AB0057: 1 reaction and 1 gene.

1. Hydrolase Class   RXN R02973, EC 3.5.1.92
   H2O + pantetheine → cysteaminium + (R)-Pantothenate  (cytoplasm)
   Genes: g.1744.peg.2743

Subsystem: CoA catabolism